Virus Assembly and Release

Organism: Homo sapiens
Source: Reactome R-HSA-168268; GO: viral life cycle (GO:0019058)

Influenza viruses assemble and bud from the apical plasma membrane of polarized cells e.g. lung epithelial cells of the infected host. This asymmetrical process (i.e. apical [Influenza virus] or basolateral [Marburg virus]) is thought to have an important role in viral pathogenesis and tissue tropism. In most cases the individual viral envelope proteins are seen to accumulate at the same polar surface from which virus budding occurs, suggesting that they determine the maturation site
PMID: 283416, 16139601, 0

Parent pathway: Influenza Infection
Sub-pathways:
- Release
- Budding
- Packaging of Eight RNA Segments
- Assembly of Viral Components at the Budding Site

Genes (sub-pathways included) (2): CALR, CANX
Influenza A virus genes: NS, Unknown
Influenza A virus (A/Puerto Rico/8/1934(H1N1)) genes: HA, M, NA, NP, NS, PA, PB1, PB2